Caption: Schematic representation of omega‐3 LC‐PUFA biosynthetic pathway. The enzymatic conversion of fatty acids and the various routes for substrate flux are indicated. The different transgene‐encoded enzyme activities are represented by the coloured arrows and indicated in the figure. The colour coding is maintained in Figure .
Paper: High level accumulation of EPA and DHA in field‐grown transgenic Camelina – a multi‐territory evaluation of TAG accumulation and heterogeneity. Lihua Han, et al. Plant Biotechnol J. 2020 Nov;18(11):2280-2291. PMC7589388, F1
Pathway figure: Omega‐3 LC‐PUFA biosynthetic pathway
